Calix[4]Pyrrole Superfamily (Transporter Classification Database)

Calix[4]pyrroles are found in several TC families of anion carriers. Their inclusion in this superfamily is based on the presence of the same chemical group in the transporting compounds and not on protein phylogeny.
2.B.19 - The Calix(4)pyrrole Derivative (C4P) Family
2.B.59 - The Strapped Calix[4]Pyrrole (SC4P) Family
2.B.73 - The Calix[4]Pyrrole Derivative Facilitator (CPDF) Family
2.B.94 - The Pyrrole-2-Carboxamide Derivative-Anion Transporter (P2C-AT) Family
2.B.111 - The meso-3,5-bis(Trifluoromethyl)Phenyl Picket Calix[4]Pyrrole (TPPCP) Family
2.B.148 - The Aryl-extended Calix[4]Pyrrole (ACP) Family